Organism: Homo sapiens

Regulation collected from pathway and interaction resources:
CDK1 (Cyclin-dependent kinase 1) activates [this gene product] [HPRD, PhosphoSite, SIGNOR, iPTMnet, phosphoELM; PMID 12727876, 27550518]
ATM (Serine-protein kinase ATM) acts on [this gene product] [SPIKE; PMID 17525332]
CCNB1+CDK1 complex activates [this gene product] [SIGNOR; PMID 12727876]
CDK2 (Cyclin-dependent kinase 2) acts on [this gene product] [HPRD, NetworKIN, PhosphoSite, iPTMnet, phosphoELM; PMID 17570479]
CHFR (E3 ubiquitin-protein ligase CHFR) inhibits [this gene product] [SIGNOR; PMID 19321445]
ESR1 (Estrogen receptor) regulates transcription of [this gene product] [HTRIdb; PMID 18414489]
Phosphorylation at Ser427 by CDK1 [HPRD, PhosphoSite, phosphoELM]
Phosphorylation at Ser462 by CDK2 [HPRD, PhosphoSite]
Phosphorylation at Thr463 by CDK1 [HPRD, KEA, PhosphoSite, SIGNOR, phosphoELM; PMID 12727876]; CCNB1 [SIGNOR; PMID 12727876]; CDK2 [HPRD, KEA, PhosphoSite, phosphoELM; PMID 17570479]
Binding partners, no direction known: CRK [DOMINO, SPIKE; PMID 17474147]; GDF9 [HPRD, SPIKE; PMID 16169070]; IMMT [HPRD, SPIKE; PMID 16169070, 16713569]; PJA1 [HPRD, SPIKE; PMID 16169070]; SIAH1 [HPRD, LMPID, SPIKE; PMID 11146551, 12626763, 16713569]

Intercellular roles and location: intracellular

Target: KIF22
Identifier: Q14807
Protein name: Kinesin-like protein KIF22